3-(2,4-dimethoxybenzylidene)anabaseine
Homo sapiens, Comparative Toxicogenomics Database, MeSH C088936

Interactions in context:
- 3-(2,4-dimethoxybenzylidene)anabaseine binds to and results in increased activity of CHRNA7 protein (PMID 10082212)
- CHRNA7 protein mutant form results in increased susceptibility to 3-(2,4-dimethoxybenzylidene)anabaseine (PMID 10082212)
